peptidyl-tRNA hydrolase
Rhea reaction RHEA:54448 (part 3 of 3)

Enzyme classification: EC 3.1.1.29, peptidyl-tRNA hydrolase
Equation: an N-acyl-L-alpha-aminoacyl-tRNA + H2O = an N-acyl-L-amino acid + a tRNA + H(+)
Left side:
- an N-acyl-L-alpha-aminoacyl-tRNA: GENERIC:13883; reactive part 3'-(N-acyl-L-alpha-aminoacyl)adenylyl 3'-end residue (CHEBI:138191)
- H2O [water]: CHEBI:15377; formula H2O, charge 0; SMILES O
Right side:
- an N-acyl-L-amino acid [N-acyl-L-α-amino acid anion]: CHEBI:59874; formula C3H2NO3R2, charge -1; SMILES [1*][C@H](NC([2*])=O)C(=O)[O-]
- a tRNA: GENERIC:10123; reactive part AMP 3'-end residue (CHEBI:78442)
- H(+) [hydron]: CHEBI:15378; formula H, charge 1; SMILES [H+]
Reaction SMILES (left to right): *C(=O)N[C@@H](*)C(=O)O[C@H]1[C@@H](O)[C@H](N2C=NC3=C2N=CN=C3N)O[C@@H]1COP(*)(=O)[O-].[H]O[H]>>[1*][C@H](NC([2*])=O)C(=O)[O-].*P(=O)([O-])OC[C@H]1O[C@@H](N2C=NC3=C(N)N=CN=C32)[C@H](O)[C@@H]1O.[H+]
Status: approved, chemically balanced.
Gene Ontology function: GO:0004045 peptidyl-tRNA hydrolase activity
Cross-references: EcoCyc AMINOCYL-TRNA-HYDROLASE-RXN; MetaCyc AMINOCYL-TRNA-HYDROLASE-RXN; KEGG R04238
General form of 1 reaction(s):
- N-acetylglycyl-tRNA(Gly) + H2O = N-acetylglycine + tRNA(Gly) + H(+) (RHEA:81979)

- Prochlorococcus marinus (strain NATL2A): pth, Peptidyl-tRNA hydrolase (Q46HC4; by sequence model)
- Prochlorococcus marinus (strain SARG / CCMP1375 / SS120): pth, Peptidyl-tRNA hydrolase (Q7VDT7; by sequence model)
- Prochlorococcus marinus subsp. pastoris (strain CCMP1986 / NIES-2087 / MED4): pth, Peptidyl-tRNA hydrolase (Q7V342; by sequence model)
- Prosthecochloris aestuarii (strain DSM 271 / SK 413): pth, Peptidyl-tRNA hydrolase (B4S8L3; by sequence model)
- Proteus mirabilis (strain HI4320): pth, Peptidyl-tRNA hydrolase (B4EVR1; by sequence model)
- Pseudarthrobacter chlorophenolicus (strain ATCC 700700 / DSM 12829 / CIP 107037 / JCM 12360 / KCTC 9906 / NCIMB 13794 / A6) (Arthrobacter chlorophenolicus): pth, Peptidyl-tRNA hydrolase (B8HFE2; by sequence model)
- Pseudoalteromonas atlantica (strain T6c / ATCC BAA-1087): pth, Peptidyl-tRNA hydrolase (Q15SQ2; by sequence model)
- Pseudoalteromonas translucida (strain TAC 125): pth, Peptidyl-tRNA hydrolase (Q3IK86; by sequence model)
- Pseudomonas aeruginosa (strain ATCC 15692 / DSM 22644 / CIP 104116 / JCM 14847 / LMG 12228 / 1C / PRS 101 / PAO1): pth, Peptidyl-tRNA hydrolase (Q9HVC3; by sequence model)
- Pseudomonas aeruginosa (strain LESB58): pth, Peptidyl-tRNA hydrolase (B7V0L8; by sequence model)
- Pseudomonas aeruginosa (strain UCBPP-PA14): pth, Peptidyl-tRNA hydrolase (Q02G02; by sequence model)
- Pseudomonas entomophila (strain DSM 28517 / CCUG 61470 / CECT 7985 / L48): pth, Peptidyl-tRNA hydrolase (Q1IEY8; by sequence model)
- Pseudomonas fluorescens (strain ATCC BAA-477 / NRRL B-23932 / Pf-5): pth, Peptidyl-tRNA hydrolase (Q4K688; by sequence model)
- Pseudomonas fluorescens (strain Pf0-1): pth, Peptidyl-tRNA hydrolase (Q3K6W2; by sequence model)
- Pseudomonas fluorescens (strain SBW25): pth, Peptidyl-tRNA hydrolase (C3KCR9; by sequence model)
- Pseudomonas paraeruginosa (strain DSM 24068 / PA7) (Pseudomonas aeruginosa (strain PA7)): pth, Peptidyl-tRNA hydrolase (A6VC68; by sequence model)
- Pseudomonas putida (Arthrobacter siderocapsulatus): arfB, Peptidyl-tRNA hydrolase ArfB (P45388)
- Pseudomonas putida (strain ATCC 47054 / DSM 6125 / CFBP 8728 / NCIMB 11950 / KT2440): pth, Peptidyl-tRNA hydrolase (Q88PX8; by sequence model)
- Pseudomonas putida (strain ATCC 700007 / DSM 6899 / JCM 31910 / BCRC 17059 / LMG 24140 / F1): pth, Peptidyl-tRNA hydrolase (A5VYF8; by sequence model)
- Pseudomonas putida (strain GB-1): pth, Peptidyl-tRNA hydrolase (B0KND4; by sequence model)
- Pseudomonas putida (strain W619): pth, Peptidyl-tRNA hydrolase (B1JEQ3; by sequence model)
- Pseudomonas savastanoi pv. phaseolicola (strain 1448A / Race 6) (Pseudomonas syringae pv. phaseolicola (strain 1448A / Race 6)): pth, Peptidyl-tRNA hydrolase (Q48MW1; by sequence model)
- Pseudomonas syringae pv. syringae (strain B728a): pth, Peptidyl-tRNA hydrolase (Q4ZXX4; by sequence model)
- Pseudomonas syringae pv. tomato (strain ATCC BAA-871 / DC3000): pth, Peptidyl-tRNA hydrolase (Q888C8; by sequence model)
- Pseudothermotoga lettingae (strain ATCC BAA-301 / DSM 14385 / NBRC 107922 / TMO) (Thermotoga lettingae): pth, Peptidyl-tRNA hydrolase (A8F4D7; by sequence model)
- Psychrobacter arcticus (strain DSM 17307 / VKM B-2377 / 273-4): pth, Peptidyl-tRNA hydrolase (Q4FVB5; by sequence model)
- Psychrobacter cryohalolentis (strain ATCC BAA-1226 / DSM 17306 / VKM B-2378 / K5): pth, Peptidyl-tRNA hydrolase (Q1QED6; by sequence model)
- Psychromonas ingrahamii (strain DSM 17664 / CCUG 51855 / 37): pth, Peptidyl-tRNA hydrolase (A1STD6; by sequence model)
- Pyrobaculum aerophilum (strain ATCC 51768 / DSM 7523 / JCM 9630 / CIP 104966 / NBRC 100827 / IM2): pth, Peptidyl-tRNA hydrolase (Q8ZYM4; by sequence model)
- Pyrococcus abyssi (strain GE5 / Orsay): pth, Peptidyl-tRNA hydrolase (Q9V108; by sequence model)
- Pyrococcus furiosus (strain ATCC 43587 / DSM 3638 / JCM 8422 / Vc1): pth, Peptidyl-tRNA hydrolase (Q8U0N0; by sequence model)
- Pyrococcus horikoshii (strain ATCC 700860 / DSM 12428 / JCM 9974 / NBRC 100139 / OT-3): pth, Peptidyl-tRNA hydrolase (O74017; by sequence model)
- Ralstonia nicotianae (strain ATCC BAA-1114 / GMI1000) (Ralstonia solanacearum): pth, Peptidyl-tRNA hydrolase (Q8Y2E3; by sequence model)
- Ralstonia pickettii (strain 12J): pth, Peptidyl-tRNA hydrolase (B2UER4; by sequence model)
- Renibacterium salmoninarum (strain ATCC 33209 / DSM 20767 / JCM 11484 / NBRC 15589 / NCIMB 2235): pth, Peptidyl-tRNA hydrolase (A9WU36; by sequence model)
- Rhizobium etli (strain ATCC 51251 / DSM 11541 / JCM 21823 / NBRC 15573 / CFN 42): pth, Peptidyl-tRNA hydrolase (Q2K5U1; by sequence model)
- Rhizobium etli (strain CIAT 652): pth, Peptidyl-tRNA hydrolase (B3PV10; by sequence model)
- Rhizobium johnstonii (strain DSM 114642 / LMG 32736 / 3841) (Rhizobium leguminosarum bv. viciae): pth, Peptidyl-tRNA hydrolase (Q1MDL5; by sequence model)
- Rhizobium leguminosarum bv. trifolii (strain WSM2304): pth, Peptidyl-tRNA hydrolase (B5ZY55; by sequence model)
- Rhizobium meliloti (strain 1021) (Ensifer meliloti) (Sinorhizobium meliloti): pth, Peptidyl-tRNA hydrolase (Q92N67; by sequence model)
- Rhizobium rhizogenes (strain K84 / ATCC BAA-868) (Agrobacterium radiobacter): pth, Peptidyl-tRNA hydrolase (B9J795; by sequence model)
- Rhizorhabdus wittichii (strain DSM 6014 / CCUG 31198 / JCM 15750 / NBRC 105917 / EY 4224 / RW1) (Sphingomonas wittichii): pth, Peptidyl-tRNA hydrolase (A5V626; by sequence model)
- Rhodococcus erythropolis (strain PR4 / NBRC 100887): pth, Peptidyl-tRNA hydrolase (C1A349; by sequence model)
- Rhodococcus jostii (strain RHA1): pth, Peptidyl-tRNA hydrolase (Q0S4R3; by sequence model)
- Rhodococcus opacus (strain B4): pth, Peptidyl-tRNA hydrolase (C1AY15; by sequence model)
- Rhodopirellula baltica (strain DSM 10527 / NCIMB 13988 / SH1): pth, Peptidyl-tRNA hydrolase (Q7UKV0; by sequence model)
- Rhodopseudomonas palustris (strain ATCC BAA-98 / CGA009): pth, Peptidyl-tRNA hydrolase (Q6N1P9; by sequence model)
- Rhodopseudomonas palustris (strain BisA53): pth, Peptidyl-tRNA hydrolase (Q07RP6; by sequence model)
- Rhodopseudomonas palustris (strain BisB18): pth, Peptidyl-tRNA hydrolase (Q219F8; by sequence model)
- Rhodopseudomonas palustris (strain BisB5): pth, Peptidyl-tRNA hydrolase (Q131M0; by sequence model)
- Rhodopseudomonas palustris (strain HaA2): pth, Peptidyl-tRNA hydrolase (Q2ISF8; by sequence model)
- Rhodopseudomonas palustris (strain TIE-1): pth, Peptidyl-tRNA hydrolase (B3Q7X3; by sequence model)
- Rhodospirillum centenum (strain ATCC 51521 / SW): pth, Peptidyl-tRNA hydrolase (B6ITK3; by sequence model)
- Rhodospirillum rubrum (strain ATCC 11170 / ATH 1.1.1 / DSM 467 / LMG 4362 / NCIMB 8255 / S1): pth, Peptidyl-tRNA hydrolase (Q2RMV4; by sequence model)
- Rickettsia africae (strain ESF-5): pth, Peptidyl-tRNA hydrolase (C3PP46; by sequence model)
- Rickettsia akari (strain Hartford): pth, Peptidyl-tRNA hydrolase (A8GP84; by sequence model)
- Rickettsia bellii (strain OSU 85-389): pth, Peptidyl-tRNA hydrolase (A8GVL6; by sequence model)
- Rickettsia bellii (strain RML369-C): pth, Peptidyl-tRNA hydrolase (Q1RI72; by sequence model)
- Rickettsia canadensis (strain McKiel): pth, Peptidyl-tRNA hydrolase (A8EY65; by sequence model)
- Rickettsia conorii (strain ATCC VR-613 / Malish 7): pth, Peptidyl-tRNA hydrolase (Q92H41; by sequence model)
- Rickettsia felis (strain ATCC VR-1525 / URRWXCal2) (Rickettsia azadi): pth, Peptidyl-tRNA hydrolase (Q4UMK4; by sequence model)
- Rickettsia peacockii (strain Rustic): pth, Peptidyl-tRNA hydrolase (C4K1L4; by sequence model)
- Rickettsia prowazekii (strain Madrid E): pth, Peptidyl-tRNA hydrolase (Q9ZCV4; by sequence model)
- Rickettsia rickettsii (strain Iowa): pth, Peptidyl-tRNA hydrolase (B0BUI6; by sequence model)
- Rickettsia rickettsii (strain Sheila Smith): pth, Peptidyl-tRNA hydrolase (A8GSZ4; by sequence model)
- Rickettsia typhi (strain ATCC VR-144 / Wilmington): pth, Peptidyl-tRNA hydrolase (Q68WD4; by sequence model)
- Roseiflexus castenholzii (strain DSM 13941 / HLO8): pth, Peptidyl-tRNA hydrolase (A7NK01; by sequence model)
- Roseiflexus sp. (strain RS-1): pth, Peptidyl-tRNA hydrolase (A5US07; by sequence model)
- Roseobacter denitrificans (strain ATCC 33942 / OCh 114) (Erythrobacter sp. (strain OCh 114)) (Roseobacter denitrificans): pth, Peptidyl-tRNA hydrolase (Q161I4; by sequence model)
- Rubrobacter xylanophilus (strain DSM 9941 / JCM 11954 / NBRC 16129 / PRD-1): pth, Peptidyl-tRNA hydrolase (Q1AXL4; by sequence model)
- Ruegeria pomeroyi (strain ATCC 700808 / DSM 15171 / DSS-3) (Silicibacter pomeroyi): pth, Peptidyl-tRNA hydrolase (Q5LV91; by sequence model)
- Ruegeria sp. (strain TM1040) (Silicibacter sp.): pth, Peptidyl-tRNA hydrolase (Q1GK69; by sequence model)
- Ruthia magnifica subsp. Calyptogena magnifica: pth, Peptidyl-tRNA hydrolase (A1AXW5; by sequence model)
- Saccharolobus islandicus (strain L.S.2.15 / Lassen #1) (Sulfolobus islandicus): pth, Peptidyl-tRNA hydrolase (C3MJ30; by sequence model)
- Saccharolobus islandicus (strain M.14.25 / Kamchatka #1) (Sulfolobus islandicus): pth, Peptidyl-tRNA hydrolase (C3MYS2; by sequence model)
- Saccharolobus islandicus (strain M.16.27) (Sulfolobus islandicus): pth, Peptidyl-tRNA hydrolase (C3MZS7; by sequence model)
- Saccharolobus islandicus (strain M.16.4 / Kamchatka #3) (Sulfolobus islandicus): pth, Peptidyl-tRNA hydrolase (C4KJ09; by sequence model)
- Saccharolobus islandicus (strain Y.G.57.14 / Yellowstone #1) (Sulfolobus islandicus): pth, Peptidyl-tRNA hydrolase (C3N851; by sequence model)
- Saccharolobus islandicus (strain Y.N.15.51 / Yellowstone #2) (Sulfolobus islandicus): pth, Peptidyl-tRNA hydrolase (C3NF60; by sequence model)
- Saccharolobus solfataricus (strain ATCC 35092 / DSM 1617 / JCM 11322 / P2) (Sulfolobus solfataricus): pth, Peptidyl-tRNA hydrolase (Q980V1; by sequence model)
- Saccharophagus degradans (strain 2-40 / ATCC 43961 / DSM 17024): pth, Peptidyl-tRNA hydrolase (Q21FL6; by sequence model)
- Salinibacter ruber (strain DSM 13855 / M31): pth, Peptidyl-tRNA hydrolase (Q2S4D2; by sequence model)
- Salmo salar (Atlantic salmon): mrpl58, Large ribosomal subunit protein mL62 (B5XAM2)
- Salmonella agona (strain SL483): pth, Peptidyl-tRNA hydrolase (B5F4G7; by sequence model)
- Salmonella choleraesuis (strain SC-B67): pth, Peptidyl-tRNA hydrolase (Q57NM8; by sequence model)
- Salmonella dublin (strain CT_02021853): pth, Peptidyl-tRNA hydrolase (B5FU10; by sequence model)
- Salmonella enteritidis PT4 (strain P125109): pth, Peptidyl-tRNA hydrolase (B5R3J2; by sequence model)
- Salmonella gallinarum (strain 287/91 / NCTC 13346): pth, Peptidyl-tRNA hydrolase (B5R917; by sequence model)
- Salmonella heidelberg (strain SL476): pth, Peptidyl-tRNA hydrolase (B4TKB3; by sequence model)
- Salmonella newport (strain SL254): pth, Peptidyl-tRNA hydrolase (B4SUH1; by sequence model)
- Salmonella paratyphi A (strain ATCC 9150 / SARB42): pth, Peptidyl-tRNA hydrolase (Q5PCR7; by sequence model)
- Salmonella paratyphi B (strain ATCC BAA-1250 / SPB7): pth, Peptidyl-tRNA hydrolase (A9MVZ4; by sequence model)
- Salmonella schwarzengrund (strain CVM19633): pth, Peptidyl-tRNA hydrolase (B4TXV1; by sequence model)
- Salmonella typhi: pth, Peptidyl-tRNA hydrolase (P0A282; by sequence model)
- Salmonella typhimurium (strain 14028s / SGSC 2262): pth, Peptidyl-tRNA hydrolase (A0A0F6B281; by sequence model)
- Salmonella typhimurium (strain LT2 / SGSC1412 / ATCC 700720): pth, Peptidyl-tRNA hydrolase (P0A281; by sequence model)
- Schizosaccharomyces pombe (strain 972 / ATCC 24843) (Fission yeast): SPAC19A8.14, Probable peptidyl-tRNA hydrolase 2 (O13830); pth1, Probable peptidyl-tRNA hydrolase (O74806)
- Serratia proteamaculans (strain 568): pth, Peptidyl-tRNA hydrolase (A8GD97; by sequence model)
- Shewanella amazonensis (strain ATCC BAA-1098 / SB2B): pth, Peptidyl-tRNA hydrolase (A1S8R8; by sequence model)
- Shewanella baltica (strain OS155 / ATCC BAA-1091): pth, Peptidyl-tRNA hydrolase (A3D7M5; by sequence model)
- Shewanella baltica (strain OS185): pth, Peptidyl-tRNA hydrolase (A6WRI8; by sequence model)
- Shewanella baltica (strain OS195): pth, Peptidyl-tRNA hydrolase (A9KZZ0; by sequence model)
- Shewanella baltica (strain OS223): pth, Peptidyl-tRNA hydrolase (B8E6L3; by sequence model)
- Shewanella denitrificans (strain OS217 / ATCC BAA-1090 / DSM 15013): pth, Peptidyl-tRNA hydrolase (Q12R19; by sequence model)
- Shewanella frigidimarina (strain NCIMB 400): pth, Peptidyl-tRNA hydrolase (Q087J1; by sequence model)
- Shewanella halifaxensis (strain HAW-EB4): pth, Peptidyl-tRNA hydrolase (B0TR35; by sequence model)
- Shewanella loihica (strain ATCC BAA-1088 / PV-4): pth, Peptidyl-tRNA hydrolase (A3QH38; by sequence model)
- Shewanella oneidensis (strain ATCC 700550 / JCM 31522 / CIP 106686 / LMG 19005 / NCIMB 14063 / MR-1): pth, Peptidyl-tRNA hydrolase (Q8EHN5; by sequence model)
- Shewanella putrefaciens (strain CN-32 / ATCC BAA-453): pth, Peptidyl-tRNA hydrolase (A4Y9D9; by sequence model)
- Shewanella sediminis (strain HAW-EB3): pth, Peptidyl-tRNA hydrolase (A8FYZ9; by sequence model)
- Shewanella sp. (strain ANA-3): pth, Peptidyl-tRNA hydrolase (A0KTX7; by sequence model)
- Shewanella sp. (strain MR-4): pth, Peptidyl-tRNA hydrolase (Q0HLI0; by sequence model)
- Shewanella sp. (strain MR-7): pth, Peptidyl-tRNA hydrolase (Q0HXT4; by sequence model)
- Shewanella woodyi (strain ATCC 51908 / MS32): pth, Peptidyl-tRNA hydrolase (B1KDV1; by sequence model)
- Shigella boydii serotype 18 (strain CDC 3083-94 / BS512): pth, Peptidyl-tRNA hydrolase (B2TZV2; by sequence model)
- Shigella boydii serotype 4 (strain Sb227): pth, Peptidyl-tRNA hydrolase (Q31ZP7; by sequence model)
- Shigella dysenteriae serotype 1 (strain Sd197): pth, Peptidyl-tRNA hydrolase (Q32H03; by sequence model)
- Shigella flexneri: pth, Peptidyl-tRNA hydrolase (Q83LE1; by sequence model)
- Shigella flexneri serotype 5b (strain 8401): pth, Peptidyl-tRNA hydrolase (Q0T5J1; by sequence model)
- Shigella sonnei (strain Ss046): pth, Peptidyl-tRNA hydrolase (Q3Z0S2; by sequence model)
- Shouchella clausii (strain KSM-K16) (Alkalihalobacillus clausii): pth, Peptidyl-tRNA hydrolase (Q5WAD6; by sequence model)
- Sinorhizobium fredii (strain NBRC 101917 / NGR234): pth, Peptidyl-tRNA hydrolase (C3MFM4; by sequence model)
- Sodalis glossinidius (strain morsitans): pth, Peptidyl-tRNA hydrolase (Q2NRR9; by sequence model)
- Solibacter usitatus (strain Ellin6076): pth, Peptidyl-tRNA hydrolase (Q01QR3; by sequence model)
- Solidesulfovibrio magneticus (strain ATCC 700980 / DSM 13731 / RS-1) (Desulfovibrio magneticus): pth, Peptidyl-tRNA hydrolase (C4XHR2; by sequence model)
- Sorangium cellulosum (strain So ce56) (Polyangium cellulosum (strain So ce56)): pth, Peptidyl-tRNA hydrolase (A9GXK1; by sequence model)
- Sphingopyxis alaskensis (strain DSM 13593 / LMG 18877 / RB2256) (Sphingomonas alaskensis): pth, Peptidyl-tRNA hydrolase (Q1GSP1; by sequence model)
- Staphylococcus aureus (strain COL): pth, Peptidyl-tRNA hydrolase (Q5HIH3; by sequence model)
- Staphylococcus aureus (strain JH1): pth, Peptidyl-tRNA hydrolase (A6TYX7; by sequence model)
- Staphylococcus aureus (strain JH9): pth, Peptidyl-tRNA hydrolase (A5IQ55; by sequence model)
- Staphylococcus aureus (strain MRSA252): pth, Peptidyl-tRNA hydrolase (Q6GJG9; by sequence model)
- Staphylococcus aureus (strain MSSA476): pth, Peptidyl-tRNA hydrolase (Q6GBY6; by sequence model)
- Staphylococcus aureus (strain MW2): pth, Peptidyl-tRNA hydrolase (P65869; by sequence model)
- Staphylococcus aureus (strain Mu3 / ATCC 700698): pth, Peptidyl-tRNA hydrolase (A7WYQ5; by sequence model)
- Staphylococcus aureus (strain Mu50 / ATCC 700699): pth, Peptidyl-tRNA hydrolase (P65867; by sequence model)
- Staphylococcus aureus (strain N315): pth, Peptidyl-tRNA hydrolase (P65868; by sequence model)
- Staphylococcus aureus (strain NCTC 8325 / PS 47): pth, Peptidyl-tRNA hydrolase (Q2G0R9; by sequence model)
- Staphylococcus aureus (strain Newman): pth, Peptidyl-tRNA hydrolase (A6QEF5; by sequence model)
- Staphylococcus aureus (strain USA300 / TCH1516): pth, Peptidyl-tRNA hydrolase (A8Z0Z1; by sequence model)
- Staphylococcus aureus (strain USA300): pth, Peptidyl-tRNA hydrolase (Q2FJD9; by sequence model)
- Staphylococcus aureus (strain bovine RF122 / ET3-1): pth, Peptidyl-tRNA hydrolase (Q2YVY3; by sequence model)
- Staphylococcus carnosus (strain TM300): pth, Peptidyl-tRNA hydrolase (B9DLD9; by sequence model)
- Staphylococcus epidermidis (strain ATCC 12228 / FDA PCI 1200): pth, Peptidyl-tRNA hydrolase (Q8CQU9; by sequence model)
- Staphylococcus epidermidis (strain ATCC 35984 / DSM 28319 / BCRC 17069 / CCUG 31568 / BM 3577 / RP62A): pth, Peptidyl-tRNA hydrolase (Q5HRQ3; by sequence model)
- Staphylococcus haemolyticus (strain JCSC1435): pth, Peptidyl-tRNA hydrolase (Q4L3F9; by sequence model)
- Staphylococcus saprophyticus subsp. saprophyticus (strain ATCC 15305 / DSM 20229 / NCIMB 8711 / NCTC 7292 / S-41): pth, Peptidyl-tRNA hydrolase (Q49V11; by sequence model)
- Staphylothermus marinus (strain ATCC 43588 / DSM 3639 / JCM 9404 / F1): pth, Peptidyl-tRNA hydrolase (A3DMF7; by sequence model)
- Stenotrophomonas maltophilia (strain K279a): pth, Peptidyl-tRNA hydrolase (B2FQ21; by sequence model)
- Stenotrophomonas maltophilia (strain R551-3): pth, Peptidyl-tRNA hydrolase (B4SKT5; by sequence model)
- Streptococcus agalactiae serotype III (strain NEM316): pth, Peptidyl-tRNA hydrolase (Q8E7Y8; by sequence model)
- Streptococcus agalactiae serotype Ia (strain ATCC 27591 / A909 / CDC SS700): pth, Peptidyl-tRNA hydrolase (Q3K419; by sequence model)
- Streptococcus agalactiae serotype V (strain ATCC BAA-611 / 2603 V/R): pth, Peptidyl-tRNA hydrolase (Q8E2I1; by sequence model)
- Streptococcus equi subsp. equi (strain 4047): pth, Peptidyl-tRNA hydrolase (C0M9G4; by sequence model)
- Streptococcus equi subsp. zooepidemicus (strain H70): pth, Peptidyl-tRNA hydrolase (C0MC67; by sequence model)
- Streptococcus equi subsp. zooepidemicus (strain MGCS10565): pth, Peptidyl-tRNA hydrolase (B4U5H3; by sequence model)
- Streptococcus gordonii (strain Challis / ATCC 35105 / BCRC 15272 / CH1 / DL1 / V288): pth, Peptidyl-tRNA hydrolase (A8B006; by sequence model)
- Streptococcus mutans serotype c (strain ATCC 700610 / UA159): pth, Peptidyl-tRNA hydrolase (Q8DWN5; by sequence model)
- Streptococcus pneumoniae (strain 70585): pth, Peptidyl-tRNA hydrolase (C1C986; by sequence model)
- Streptococcus pneumoniae (strain ATCC 700669 / Spain 23F-1): pth, Peptidyl-tRNA hydrolase (B8ZJI3; by sequence model)
- Streptococcus pneumoniae (strain ATCC BAA-255 / R6): pth, Peptidyl-tRNA hydrolase (Q8DRQ2; by sequence model)
- Streptococcus pneumoniae (strain CGSP14): pth, Peptidyl-tRNA hydrolase (B2IQZ3; by sequence model)
- Streptococcus pneumoniae (strain Hungary19A-6): pth, Peptidyl-tRNA hydrolase (B1I6X7; by sequence model)
- Streptococcus pneumoniae (strain JJA): pth, Peptidyl-tRNA hydrolase (C1CH85; by sequence model)
- Streptococcus pneumoniae (strain P1031): pth, Peptidyl-tRNA hydrolase (C1CN70; by sequence model)
- Streptococcus pneumoniae (strain Taiwan19F-14): pth, Peptidyl-tRNA hydrolase (C1CNN8; by sequence model)
- Streptococcus pneumoniae serotype 19F (strain G54): pth, Peptidyl-tRNA hydrolase (B5E572; by sequence model)
- Streptococcus pneumoniae serotype 2 (strain D39 / NCTC 7466): pth, Peptidyl-tRNA hydrolase (Q04N59; by sequence model)
- Streptococcus pneumoniae serotype 4 (strain ATCC BAA-334 / TIGR4): pth, Peptidyl-tRNA hydrolase (Q97TD1; by sequence model)
- Streptococcus pyogenes serotype M1: pth, Peptidyl-tRNA hydrolase (Q9A206; by sequence model)
- Streptococcus pyogenes serotype M12 (strain MGAS2096): pth, Peptidyl-tRNA hydrolase (Q1JEA1; by sequence model)
- Streptococcus pyogenes serotype M12 (strain MGAS9429): pth, Peptidyl-tRNA hydrolase (Q1JP56; by sequence model)
- Streptococcus pyogenes serotype M18 (strain MGAS8232): pth, Peptidyl-tRNA hydrolase (Q8P327; by sequence model)
- Streptococcus pyogenes serotype M2 (strain MGAS10270): pth, Peptidyl-tRNA hydrolase (Q1JJA3; by sequence model)
- Streptococcus pyogenes serotype M28 (strain MGAS6180): pth, Peptidyl-tRNA hydrolase (Q48VW8; by sequence model)
- Streptococcus pyogenes serotype M3 (strain ATCC BAA-595 / MGAS315): pth, Peptidyl-tRNA hydrolase (P0DD50; by sequence model)
- Streptococcus pyogenes serotype M3 (strain SSI-1): pth, Peptidyl-tRNA hydrolase (P0DD51; by sequence model)
- Streptococcus pyogenes serotype M4 (strain MGAS10750): pth, Peptidyl-tRNA hydrolase (Q1J956; by sequence model)
- Streptococcus pyogenes serotype M49 (strain NZ131): pth, Peptidyl-tRNA hydrolase (B5XIP6; by sequence model)
- Streptococcus pyogenes serotype M5 (strain Manfredo): pth, Peptidyl-tRNA hydrolase (A2RBX7; by sequence model)
- Streptococcus pyogenes serotype M6 (strain ATCC BAA-946 / MGAS10394): pth, Peptidyl-tRNA hydrolase (Q5XEM3; by sequence model)
- Streptococcus sanguinis (strain SK36): pth, Peptidyl-tRNA hydrolase (A3CJX1; by sequence model)
- Streptococcus suis (strain 05ZYH33): pth, Peptidyl-tRNA hydrolase (A4VS92; by sequence model)
- Streptococcus suis (strain 98HAH33): pth, Peptidyl-tRNA hydrolase (A4VYI0; by sequence model)
- Streptococcus thermophilus (strain ATCC BAA-250 / LMG 18311): pth, Peptidyl-tRNA hydrolase (Q5M6L4; by sequence model)
- Streptococcus thermophilus (strain ATCC BAA-491 / LMD-9): pth, Peptidyl-tRNA hydrolase (Q03N21; by sequence model)
- Streptococcus thermophilus (strain CNRZ 1066): pth, Peptidyl-tRNA hydrolase (Q5M222; by sequence model)
- Streptococcus uberis (strain ATCC BAA-854 / 0140J): pth, Peptidyl-tRNA hydrolase (B9DSP2; by sequence model)
- Streptomyces avermitilis (strain ATCC 31267 / DSM 46492 / JCM 5070 / NBRC 14893 / NCIMB 12804 / NRRL 8165 / MA-4680): pth, Peptidyl-tRNA hydrolase (Q82HE5; by sequence model)
- Streptomyces coelicolor (strain ATCC BAA-471 / A3(2) / M145): pth, Peptidyl-tRNA hydrolase (Q9K3T8; by sequence model)
- Sulfolobus acidocaldarius (strain ATCC 33909 / DSM 639 / JCM 8929 / NBRC 15157 / NCIMB 11770): pth, Peptidyl-tRNA hydrolase (Q877G5; by sequence model)
- Sulfurihydrogenibium sp. (strain YO3AOP1): pth, Peptidyl-tRNA hydrolase (B2V6V4; by sequence model)
- Sulfurimonas denitrificans (strain ATCC 33889 / DSM 1251) (Thiomicrospira denitrificans (strain ATCC 33889 / DSM 1251)): pth, Peptidyl-tRNA hydrolase (Q30TD4; by sequence model)
- Sulfurisphaera tokodaii (strain DSM 16993 / JCM 10545 / NBRC 100140 / 7) (Sulfolobus tokodaii): pth, Peptidyl-tRNA hydrolase (Q976I0; by sequence model)
- Sulfurovum sp. (strain NBC37-1): pth, Peptidyl-tRNA hydrolase (A6QBZ2; by sequence model)
- Symbiobacterium thermophilum (strain DSM 24528 / JCM 14929 / IAM 14863 / T): pth, Peptidyl-tRNA hydrolase (Q67JD0; by sequence model)
- Synechococcus elongatus (strain ATCC 33912 / PCC 7942 / FACHB-805) (Anacystis nidulans R2): pth, Peptidyl-tRNA hydrolase (Q31RR0; by sequence model)
- Synechococcus sp. (strain ATCC 27144 / PCC 6301 / SAUG 1402/1) (Anacystis nidulans): pth, Peptidyl-tRNA hydrolase (Q5N2J4; by sequence model)
- Synechococcus sp. (strain CC9311): pth, Peptidyl-tRNA hydrolase (Q0IDC6; by sequence model)
- Synechococcus sp. (strain CC9605): pth, Peptidyl-tRNA hydrolase (Q3AMZ1; by sequence model)
- Synechococcus sp. (strain CC9902): pth, Peptidyl-tRNA hydrolase (Q3AUQ0; by sequence model)
- Synechococcus sp. (strain JA-2-3B'a(2-13)) (Cyanobacteria bacterium Yellowstone B-Prime): pth, Peptidyl-tRNA hydrolase (Q2JNF7; by sequence model)
- Synechococcus sp. (strain JA-3-3Ab) (Cyanobacteria bacterium Yellowstone A-Prime): pth, Peptidyl-tRNA hydrolase (Q2JV16; by sequence model)
- Synechocystis sp. (strain ATCC 27184 / PCC 6803 / Kazusa): pth, Peptidyl-tRNA hydrolase (Q59989; by sequence model)
- Syntrophomonas wolfei subsp. wolfei (strain DSM 2245B / Goettingen): pth, Peptidyl-tRNA hydrolase (Q0B0S6; by sequence model)
- Syntrophotalea carbinolica (strain DSM 2380 / NBRC 103641 / GraBd1) (Pelobacter carbinolicus): pth, Peptidyl-tRNA hydrolase (Q3A314; by sequence model)
- Syntrophus aciditrophicus (strain SB): pth, Peptidyl-tRNA hydrolase (Q2LUK5; by sequence model)
- Teredinibacter turnerae (strain ATCC 39867 / T7901): pth, Peptidyl-tRNA hydrolase (C5BT03; by sequence model)
- Thermoanaerobacter pseudethanolicus (strain ATCC 33223 / 39E) (Clostridium thermohydrosulfuricum): pth, Peptidyl-tRNA hydrolase (B0KBG1; by sequence model)
- Thermoanaerobacter sp. (strain X514): pth, Peptidyl-tRNA hydrolase (B0K466; by sequence model)
- Thermobifida fusca (strain YX): pth, Peptidyl-tRNA hydrolase (Q47SW2; by sequence model)
- Thermococcus kodakarensis (strain ATCC BAA-918 / JCM 12380 / KOD1) (Pyrococcus kodakaraensis (strain KOD1)): pth, Peptidyl-tRNA hydrolase (Q5JDB8; by sequence model)
- Thermococcus onnurineus (strain NA1): pth, Peptidyl-tRNA hydrolase (B6YTE3; by sequence model)
- Thermococcus sibiricus (strain DSM 12597 / MM 739): pth, Peptidyl-tRNA hydrolase (C6A1K8; by sequence model)
- Thermodesulfovibrio yellowstonii (strain ATCC 51303 / DSM 11347 / YP87): pth, Peptidyl-tRNA hydrolase (B5YG54; by sequence model)
- Thermoplasma acidophilum (strain ATCC 25905 / DSM 1728 / JCM 9062 / NBRC 15155 / AMRC-C165): pth, Peptidyl-tRNA hydrolase (Q9HLW6; by sequence model)
- Thermoplasma volcanium (strain ATCC 51530 / DSM 4299 / JCM 9571 / NBRC 15438 / GSS1): pth, Peptidyl-tRNA hydrolase (Q97CB4; by sequence model)
- Thermosynechococcus vestitus (strain NIES-2133 / IAM M-273 / BP-1): pth, Peptidyl-tRNA hydrolase (Q8DJ45; by sequence model)
- Thermotoga maritima (strain ATCC 43589 / DSM 3109 / JCM 10099 / NBRC 100826 / MSB8): pth, Peptidyl-tRNA hydrolase (Q9X1W1; by sequence model)
- Thermotoga neapolitana (strain ATCC 49049 / DSM 4359 / NBRC 107923 / NS-E): pth, Peptidyl-tRNA hydrolase (B9K7S5; by sequence model)
- Thermotoga petrophila (strain ATCC BAA-488 / DSM 13995 / JCM 10881 / RKU-1): pth, Peptidyl-tRNA hydrolase (A5ILV6; by sequence model)
- Thermotoga sp. (strain RQ2): pth, Peptidyl-tRNA hydrolase (B1LBD6; by sequence model)
- Thermus thermophilus (strain ATCC 27634 / DSM 579 / HB8): pth, Peptidyl-tRNA hydrolase (Q5SHZ2; by sequence model)
- Thermus thermophilus (strain ATCC BAA-163 / DSM 7039 / HB27): pth, Peptidyl-tRNA hydrolase (Q72IA8; by sequence model)
- Thiobacillus denitrificans (strain ATCC 25259 / T1): pth, Peptidyl-tRNA hydrolase (Q3SLR3; by sequence model)
- Tolumonas auensis (strain DSM 9187 / NBRC 110442 / TA 4): pth, Peptidyl-tRNA hydrolase (C4L932; by sequence model)
- Treponema denticola (strain ATCC 35405 / DSM 14222 / CIP 103919 / JCM 8153 / KCTC 15104): pth, Peptidyl-tRNA hydrolase (Q73Q01; by sequence model)
- Treponema pallidum (strain DSM 117211 / Nichols): pth, Peptidyl-tRNA hydrolase (O83975; by sequence model)
- Treponema pallidum subsp. pallidum (strain SS14): pth, Peptidyl-tRNA hydrolase (B2S4P8; by sequence model)
- Trichlorobacter lovleyi (strain ATCC BAA-1151 / DSM 17278 / SZ) (Geobacter lovleyi): pth, Peptidyl-tRNA hydrolase (B3E6F9; by sequence model)
- Trichodesmium erythraeum (strain IMS101): pth, Peptidyl-tRNA hydrolase (Q110N1; by sequence model)
- Trichormus variabilis (strain ATCC 29413 / PCC 7937) (Anabaena variabilis): pth, Peptidyl-tRNA hydrolase (Q3M4P0; by sequence model)
- Tropheryma whipplei (strain TW08/27) (Whipple's bacillus): pth, Peptidyl-tRNA hydrolase (Q83HD8; by sequence model)
- Tropheryma whipplei (strain Twist) (Whipple's bacillus): pth, Peptidyl-tRNA hydrolase (Q83FR1; by sequence model)
- Ureaplasma parvum serovar 3 (strain ATCC 27815 / 27 / NCTC 11736): pth, Peptidyl-tRNA hydrolase (B1AI63; by sequence model)
- Ureaplasma parvum serovar 3 (strain ATCC 700970): pth, Peptidyl-tRNA hydrolase (Q9PR67; by sequence model)
- Ureaplasma urealyticum serovar 10 (strain ATCC 33699 / Western): pth, Peptidyl-tRNA hydrolase (B5ZAQ7; by sequence model)
- Variovorax paradoxus (strain S110): pth, Peptidyl-tRNA hydrolase (C5CYZ7; by sequence model)
- Vesicomyosocius okutanii subsp. Calyptogena okutanii (strain HA): pth, Peptidyl-tRNA hydrolase (A5CVE8; by sequence model)
- Vibrio atlanticus (strain LGP32) (Vibrio splendidus (strain Mel32)): pth, Peptidyl-tRNA hydrolase (B7VKG8; by sequence model)
- Vibrio campbellii (strain ATCC BAA-1116): pth, Peptidyl-tRNA hydrolase (A7MY77; by sequence model)
- Vibrio cholerae serotype O1 (strain ATCC 39315 / El Tor Inaba N16961): pth, Peptidyl-tRNA hydrolase (Q9KQ21; by sequence model)
- Vibrio cholerae serotype O1 (strain ATCC 39541 / Classical Ogawa 395 / O395): pth, Peptidyl-tRNA hydrolase (A5F686; by sequence model)
- Vibrio cholerae serotype O1 (strain M66-2): pth, Peptidyl-tRNA hydrolase (C3LPI9; by sequence model)
- Vibrio parahaemolyticus serotype O3:K6 (strain RIMD 2210633): pth, Peptidyl-tRNA hydrolase (Q87RN9; by sequence model)
- Vibrio vulnificus (strain CMCP6): pth, Peptidyl-tRNA hydrolase (Q8DFF4; by sequence model)
- Vibrio vulnificus (strain YJ016): pth, Peptidyl-tRNA hydrolase (Q7MMZ2; by sequence model)
- Wigglesworthia glossinidia brevipalpis: pth, Peptidyl-tRNA hydrolase (Q8D2K4; by sequence model)
- Wolbachia pipientis wMel: pth, Peptidyl-tRNA hydrolase (Q73II8; by sequence model)
- Wolbachia sp. subsp. Brugia malayi (strain TRS): pth, Peptidyl-tRNA hydrolase (Q5GTI9; by sequence model)
- Wolbachia sp. subsp. Drosophila simulans (strain wRi): pth, Peptidyl-tRNA hydrolase (C0R594; by sequence model)
- Wolinella succinogenes (strain ATCC 29543 / DSM 1740 / CCUG 13145 / JCM 31913 / LMG 7466 / NCTC 11488 / FDC 602W) (Vibrio succinogenes): pth, Peptidyl-tRNA hydrolase (Q7M7U8; by sequence model)
- Xanthobacter versatilis: pth, Peptidyl-tRNA hydrolase (A7IIK5; by sequence model)
- Xanthomonas campestris pv. campestris (strain 8004): pth, Peptidyl-tRNA hydrolase (Q4URC3; by sequence model)
- Xanthomonas campestris pv. campestris (strain ATCC 33913 / DSM 3586 / NCPPB 528 / LMG 568 / P 25): pth, Peptidyl-tRNA hydrolase (Q8PC61; by sequence model)
- Xanthomonas citri pv. citri (strain 306): pth, Peptidyl-tRNA hydrolase (Q8PNT8; by sequence model)
- Xanthomonas euvesicatoria pv. vesicatoria (strain 85-10) (Xanthomonas campestris pv. vesicatoria): pth, Peptidyl-tRNA hydrolase (Q3BX00; by sequence model)
- Xanthomonas oryzae pv. oryzae (strain KACC10331 / KXO85): pth, Peptidyl-tRNA hydrolase (Q5GWR6; by sequence model)
- Xanthomonas oryzae pv. oryzae (strain MAFF 311018): pth, Peptidyl-tRNA hydrolase (Q2NZW9; by sequence model)
- Xanthomonas oryzae pv. oryzae (strain PXO99A): pth, Peptidyl-tRNA hydrolase (B2SQP2; by sequence model)
- Xylella fastidiosa (strain 9a5c): pth, Peptidyl-tRNA hydrolase (Q9PA78; by sequence model)
- Xylella fastidiosa (strain M12): pth, Peptidyl-tRNA hydrolase (B0U5Y6; by sequence model)
- Xylella fastidiosa (strain M23): pth, Peptidyl-tRNA hydrolase (B2IA78; by sequence model)
- Xylella fastidiosa (strain Temecula1 / ATCC 700964): pth, Peptidyl-tRNA hydrolase (Q87A24; by sequence model)
- Yersinia enterocolitica serotype O:8 / biotype 1B (strain NCTC 13174 / 8081): pth, Peptidyl-tRNA hydrolase (A1JRW1; by sequence model)
- Yersinia pestis: pth, Peptidyl-tRNA hydrolase (Q8ZEY4; by sequence model)
- Yersinia pestis bv. Antiqua (strain Antiqua): pth, Peptidyl-tRNA hydrolase (Q1C861; by sequence model)
- Yersinia pestis bv. Antiqua (strain Nepal516): pth, Peptidyl-tRNA hydrolase (Q1CJK8; by sequence model)
- Yersinia pseudotuberculosis serotype I (strain IP32953): pth, Peptidyl-tRNA hydrolase (Q66AY1; by sequence model)
- Yersinia pseudotuberculosis serotype O:1b (strain IP 31758): pth, Peptidyl-tRNA hydrolase (A7FIG9; by sequence model)
- Zymomonas mobilis subsp. mobilis (strain ATCC 31821 / ZM4 / CP4): pth, Peptidyl-tRNA hydrolase (Q5NL75; by sequence model)

Literature: PMID:21418110, PMID:4981785, PMID:21051357
